L-lysine biosynthesis via DAP pathway in Staphylococcus haemolyticus (strain JCSC1435)

Class: Amino-acid biosynthesis

Sub-pathway: (S)-tetrahydrodipicolinate from L-aspartate
Step 3 of 4: 4-hydroxy-tetrahydrodipicolinate synthase, gene dapA (SH1516), UniProt Q4L6A0, EC 4.3.3.7
  L-aspartate 4-semialdehyde + pyruvate = (2S,4S)-4-hydroxy-2,3,4,5-tetrahydrodipicolinate + H2O + H(+) [RHEA:34171]
  Location: Cytoplasm
  Function: Catalyzes the condensation of (S)-aspartate-beta-semialdehyde [(S)-ASA] and pyruvate to 4-hydroxy-tetrahydrodipicolinate (HTPA).
  Evidence for the pathway: by sequence model
Step 4 of 4: 4-hydroxy-tetrahydrodipicolinate reductase, gene dapB (SH1515), UniProt Q4L6A1, EC 1.17.1.8
  (S)-2,3,4,5-tetrahydrodipicolinate + NAD(+) + H2O = (2S,4S)-4-hydroxy-2,3,4,5-tetrahydrodipicolinate + NADH + H(+) [RHEA:35323]
  (S)-2,3,4,5-tetrahydrodipicolinate + NADP(+) + H2O = (2S,4S)-4-hydroxy-2,3,4,5-tetrahydrodipicolinate + NADPH + H(+) [RHEA:35331]
  Location: Cytoplasm
  Function: Catalyzes the conversion of 4-hydroxy-tetrahydrodipicolinate (HTPA) to tetrahydrodipicolinate.
  Evidence for the pathway: by sequence model

Sub-pathway: LL-2,6-diaminopimelate from (S)-tetrahydrodipicolinate (acetylase route)
Step 1 of 3: 2,3,4,5-tetrahydropyridine-2,6-dicarboxylate N-acetyltransferase, gene dapH (SH1514), UniProt Q4L6A2, EC 2.3.1.89
  (S)-2,3,4,5-tetrahydrodipicolinate + acetyl-CoA + H2O = L-2-acetamido-6-oxoheptanedioate + CoA [RHEA:13085]
  Function: Catalyzes the transfer of an acetyl group from acetyl-CoA to tetrahydrodipicolinate.
  Evidence for the pathway: by sequence model
